Curated chemical-gene interactions, Comparative Toxicogenomics Database
Organism: Homo sapiens

The compound results in increased expression of mRNA:
- ABL2, AKR7L, ARHGEF2, ASH1L, BIRC6, CEP250, CHAC1, CIT, FLNA, FMN1, FOXK1, HIPK2, HMCN1, HNRNPUL2, INHBA, INTS4P1, IQGAP3, KMT2D, MACF1, MAFK, MAP1B, MSTO2P, NKD1, NPIPA2, PKD1, POLE, PRRC2B, RERE, SLCO5A1, SRRM2, TANC2, TNKS, NSD2 (PMID 32275922)

The compound results in decreased expression of mRNA:
- BCAP29, CYCS, DCT, GPM6B, LSM5, MRPL34, MSMO1, PIR, RAB5IF, RPP21, SLC45A2, SNORA48, SOCS4, SPCS3, TMED5, TMEM59, TMEM64 (PMID 32275922)

The compound results in increased expression of protein:
- ATF4, CHAC1, HSPA5 (PMID 32275922)

The compound results in increased expression of protein modified form:
- CASP3 (PMID 32275922)

Interactions in context:
- ursodoxicoltaurine inhibits the reaction [the compound results in increased expression of CHAC1 protein] (PMID 32275922)
- DCXR protein results in increased chemical synthesis of the compound (PMID 28595002)
- [DCXR protein results in increased metabolism of Xylulose] which results in increased chemical synthesis of the compound (PMID 28595002)
- ursodoxicoltaurine inhibits the reaction [the compound results in increased expression of HSPA5 protein] (PMID 32275922)

Effects on cell and tissue processes:
- the compound results in increased ATP metabolic process, in Skin, Cell Line, Tumor (PMID 32275922)
- [the compound results in increased ATP metabolic process] which results in decreased abundance of Adenosine Triphosphate, in Skin, Cell Line, Tumor (PMID 32275922)
- [Hydrogen Peroxide affects carbohydrate metabolic process] which results in increased abundance of the compound, in Myocytes, Cardiac, Cell Line, Transformed (PMID 35227738)
- CHAC1 promotes the reaction [the compound results in increased glutathione metabolic process], in Skin, Cell Line, Tumor (PMID 32275922)
- CHAC1 promotes the reaction [[the compound results in increased glutathione metabolic process] which results in decreased abundance of Glutathione], in Skin, Cell Line, Tumor (PMID 32275922)
- the compound results in increased glutathione metabolic process, in Skin, Cell Line, Tumor (PMID 32275922)
- [the compound results in increased glutathione metabolic process] which results in decreased abundance of Glutathione, in Skin, Cell Line, Tumor (PMID 32275922)
- Acetylcysteine inhibits the reaction [the compound results in increased positive regulation of apoptotic process], in Skin, Cell Line, Tumor (PMID 32275922)
- CHAC1 promotes the reaction [the compound results in increased positive regulation of apoptotic process], in Skin, Cell Line, Tumor (PMID 32275922)
- the compound promotes the reaction [Dacarbazine results in increased positive regulation of apoptotic process], in Skin, Cell Line, Tumor (PMID 32275922)
- the compound promotes the reaction [Fluorouracil results in increased positive regulation of apoptotic process], in Skin, Cell Line, Tumor (PMID 32275922)
- the compound results in increased positive regulation of apoptotic process, in Skin, Cell Line, Tumor (PMID 32275922)
- the compound results in increased positive regulation of apoptotic process, in Pancreas, Cell Line, Tumor (PMID 32275922)
- CHAC1 promotes the reaction [the compound results in increased positive regulation of reactive oxygen species biosynthetic process], in Skin, Cell Line, Tumor (PMID 32275922)
- the compound results in increased positive regulation of reactive oxygen species biosynthetic process, in Skin, Cell Line, Tumor (PMID 32275922)
- the compound results in increased positive regulation of reactive oxygen species biosynthetic process, in Pancreas, Cell Line, Tumor (PMID 32275922)
- the compound results in increased positive regulation of response to endoplasmic reticulum stress, in Skin, Cell Line, Tumor (PMID 32275922)
- [Cantharidin affects regulation of cellular metabolic process] which results in decreased abundance of the compound, in Hepatocytes, Cell Line (PMID 32726682)
- the compound results in increased response to antineoplastic agent, in Skin, Cell Line, Tumor (PMID 32275922)
- [the compound results in increased response to antineoplastic agent] which results in increased susceptibility to Dacarbazine, in Skin, Cell Line, Tumor (PMID 32275922)
- [the compound results in increased response to antineoplastic agent] which results in increased susceptibility to Fluorouracil, in Skin, Cell Line, Tumor (PMID 32275922)
- [ursodoxicoltaurine results in decreased response to carbohydrate] which results in decreased susceptibility to the compound, in Skin, Cell Line, Tumor (PMID 32275922)

Compound: Xylitol (MeSH D014993)
